Possible Homo sapiens genes, matched automatically to the figure's text: EGF, GRB2, CCND1

Caption: Signaling pathway induced by the activation of EGF-R in gastric epithelial cells in the mucosa of the ulcer margin. NSAIDs and H. pylori interfere with this signaling pathway and inhibit ulcer healing.
Paper: The Critical Role of Growth Factors in Gastric Ulcer Healing: The Cellular and Molecular Mechanisms and Potential Clinical Implications. Andrzej S. Tarnawski, et al. Cells. 2021 Aug;10(8):1964. PMC8392882, F5
Pathway figure: Critical Role of Growth Factors in Gastric Ulcer Healing: The Cellular and Molecular Mechanisms and Potential Clinical Implications
